Reaction: 2-methyl-6-phytyl-1,4-benzene-1,4-diol + pyruvate = (S)-lactate + delta-tocopherol
Not balanced or not checked.

The same reaction in each source database:
- ModelSEED: L-Lactate + delta-Tocopherol = Pyruvate + 2 H+ + 2-Methyl-6-phytylquinol

Names: lactate oxidation; L-LACTDEHYDROGFMN-RXN.c.chlamyexp.DELTA-TOCOPHEROL_MPBQ

Source identifiers: ModelSEED rxn38895
MetaNetX MNXR182592
